# Enzymes (part 24 of 31)
KEGG BRITE hierarchy ko01000

[3. Hydrolases]
3.5 Acting on carbon-nitrogen bonds, other than peptide bonds
  3.5.1 In linear amides
    3.5.1.1 asparaginase
      K01424 E3.5.1.1, ansA, ansB; L-asparaginase [EC:3.5.1.1]
      K13051 ASRGL1, iaaA; L-asparaginase / beta-aspartyl-peptidase [EC:3.5.1.1 3.4.19.5]
      K13278 ASPG; 60kDa lysophospholipase [EC:3.1.1.5 3.1.1.47 3.5.1.1]
    3.5.1.2 glutaminase
      K01425 glsA, GLS; glutaminase [EC:3.5.1.2]
      K23265 purQ; phosphoribosylformylglycinamidine synthase subunit PurQ / glutaminase [EC:6.3.5.3 3.5.1.2]
    3.5.1.3 omega-amidase
      K13566 NIT2, yafV; omega-amidase [EC:3.5.1.3]
    3.5.1.4 amidase
      K01426 E3.5.1.4, amiE; amidase [EC:3.5.1.4]
    3.5.1.5 urease
      K01427 URE; urease [EC:3.5.1.5]
      K01428 ureC; urease subunit alpha [EC:3.5.1.5]
      K01429 ureB; urease subunit beta [EC:3.5.1.5]
      K01430 ureA; urease subunit gamma [EC:3.5.1.5]
      K14048 ureAB; urease subunit gamma/beta [EC:3.5.1.5]
    3.5.1.6 beta-ureidopropionase
      K01431 UPB1, pydC; beta-ureidopropionase [EC:3.5.1.6]
      K06016 pydC; beta-ureidopropionase / N-carbamoyl-L-amino-acid hydrolase [EC:3.5.1.6 3.5.1.87]
    3.5.1.7 ureidosuccinase
    3.5.1.8 formylaspartate deformylase
    3.5.1.9 arylformamidase
      K01432 AFMID; arylformamidase [EC:3.5.1.9]
      K07130 kynB; arylformamidase [EC:3.5.1.9]
      K14263 BNA7; kynurenine formamidase [EC:3.5.1.9]
    3.5.1.10 formyltetrahydrofolate deformylase
      K01433 purU; formyltetrahydrofolate deformylase [EC:3.5.1.10]
    3.5.1.11 penicillin amidase
      K01434 pac; penicillin G amidase [EC:3.5.1.11]
      K24041 yxeI; penicillin V amidase [EC:3.5.1.11]
    3.5.1.12 biotinidase
      K01435 BTD; biotinidase [EC:3.5.1.12]
    3.5.1.13 aryl-acylamidase
    3.5.1.14 N-acyl-aliphatic-L-amino acid amidohydrolase
      K14677 ACY1; aminoacylase [EC:3.5.1.14]
    3.5.1.15 aspartoacylase
      K01437 ASPA, aspA; aspartoacylase [EC:3.5.1.15]
    3.5.1.16 acetylornithine deacetylase
      K01438 argE; acetylornithine deacetylase [EC:3.5.1.16]
    3.5.1.17 acyl-lysine deacylase
    3.5.1.18 succinyl-diaminopimelate desuccinylase
      K01439 dapE; succinyl-diaminopimelate desuccinylase [EC:3.5.1.18]
    3.5.1.19 nicotinamidase
      K01440 PNC1; nicotinamidase [EC:3.5.1.19]
      K08281 pncA; nicotinamidase/pyrazinamidase [EC:3.5.1.19 3.5.1.-]
      K28925 NIC1; nicotinamidase [EC:3.5.1.19]
      K28926 NIC2_3; nicotinamidase [EC:3.5.1.19]
    3.5.1.20 citrullinase
    3.5.1.21 N-acetyl-beta-alanine deacetylase
    3.5.1.22 pantothenase
    3.5.1.23 ceramidase
      K01441 ACER1_2, ASAH3; alkaline ceramidase [EC:3.5.1.23]
      K12348 ASAH1; acid ceramidase [EC:3.5.1.23]
      K12349 ASAH2; neutral ceramidase [EC:3.5.1.23]
    3.5.1.24 choloylglycine hydrolase
      K01442 cbh, bsh; choloylglycine hydrolase [EC:3.5.1.24]
    3.5.1.25 N-acetylglucosamine-6-phosphate deacetylase
      K01443 nagA, AMDHD2; N-acetylglucosamine-6-phosphate deacetylase [EC:3.5.1.25]
    3.5.1.26 N4-(beta-N-acetylglucosaminyl)-L-asparaginase
      K01444 AGA, aspG; N4-(beta-N-acetylglucosaminyl)-L-asparaginase [EC:3.5.1.26]
    3.5.1.28 N-acetylmuramoyl-L-alanine amidase
      K01447 xlyAB; N-acetylmuramoyl-L-alanine amidase [EC:3.5.1.28]
      K01448 amiABC; N-acetylmuramoyl-L-alanine amidase [EC:3.5.1.28]
      K03806 ampD; N-acetyl-anhydromuramoyl-L-alanine amidase [EC:3.5.1.28]
      K11066 amiD; N-acetylmuramoyl-L-alanine amidase [EC:3.5.1.28]
      K13714 atl; bifunctional autolysin [EC:3.5.1.28 3.2.1.96]
      K22409 sle1; N-acetylmuramoyl-L-alanine amidase [EC:3.5.1.28]
      K24076 PGRP-LB; peptidoglycan-recognition protein LB [EC:3.5.1.28]
      K24096 PGRP-SB; peptidoglycan recognition protein SB [EC:3.5.1.28]
    3.5.1.29 2-(acetamidomethylene)succinate hydrolase
      K18614 K18614; 2-(acetamidomethylene)succinate hydrolase [EC:3.5.1.29]
    3.5.1.30 5-aminopentanamidase
      K01506 davA; 5-aminopentanamidase [EC:3.5.1.30]
    3.5.1.31 formylmethionine deformylase
    3.5.1.32 hippurate hydrolase
      K01451 hipO; hippurate hydrolase [EC:3.5.1.32]
    3.5.1.33 N-acetylglucosamine deacetylase
    3.5.1.35 D-glutaminase
    3.5.1.36 N-methyl-2-oxoglutaramate hydrolase
    3.5.1.38 glutamin-(asparagin-)ase
      K05597 aspQ, ansB, ansA; glutamin-(asparagin-)ase [EC:3.5.1.38]
    3.5.1.39 alkylamidase
    3.5.1.40 acylagmatine amidase
    3.5.1.41 chitin deacetylase
      K01452 E3.5.1.41; chitin deacetylase [EC:3.5.1.41]
    3.5.1.42 nicotinamide-nucleotide amidase
      K03742 pncC; nicotinamide-nucleotide amidase [EC:3.5.1.42]
      K03743 pncC; nicotinamide-nucleotide amidase [EC:3.5.1.42]
    3.5.1.43 peptidyl-glutaminase
    3.5.1.44 protein-glutamine glutaminase
      K03411 cheD; chemotaxis protein CheD [EC:3.5.1.44]
      K03412 cheB; two-component system, chemotaxis family, protein-glutamate methylesterase/glutaminase [EC:3.1.1.61 3.5.1.44]
      K26021 UL37; Herpesviridae inner tegument protein [EC:3.5.1.- 3.5.1.44]
    3.5.1.46 6-aminohexanoate-oligomer exohydrolase
      K01453 nylB; 6-aminohexanoate-oligomer exohydrolase [EC:3.5.1.46]
    3.5.1.47 N-acetyldiaminopimelate deacetylase
      K05823 dapL; N-acetyldiaminopimelate deacetylase [EC:3.5.1.47]
    3.5.1.48 acetylspermidine deacetylase
    3.5.1.49 formamidase
      K01455 fmdA; formamidase [EC:3.5.1.49]
      K28761 amiF; formamidase [EC:3.5.1.49]
    3.5.1.50 pentanamidase
    3.5.1.51 4-acetamidobutyryl-CoA deacetylase
    3.5.1.52 peptide-N4-(N-acetyl-beta-glucosaminyl)asparagine amidase
      K01456 E3.5.1.52, NGLY1, PNG1; peptide-N4-(N-acetyl-beta-glucosaminyl)asparagine amidase [EC:3.5.1.52]
    3.5.1.53 N-carbamoylputrescine amidase
      K12251 aguB; N-carbamoylputrescine amidase [EC:3.5.1.53]
    3.5.1.54 allophanate hydrolase
      K01457 atzF; allophanate hydrolase [EC:3.5.1.54]
      K14541 DUR1; urea carboxylase / allophanate hydrolase [EC:6.3.4.6 3.5.1.54]
    3.5.1.55 long-chain-fatty-acyl-glutamate deacylase
    3.5.1.56 N,N-dimethylformamidase
      K03418 dmfA2; N,N-dimethylformamidase large subunit [EC:3.5.1.56]
      K25305 dmfA1; N,N-dimethylformamidase small subunit [EC:3.5.1.56]
    3.5.1.57 tryptophanamidase
    3.5.1.58 N-benzyloxycarbonylglycine hydrolase
    3.5.1.59 N-carbamoylsarcosine amidase
      K08687 E3.5.1.59; N-carbamoylsarcosine amidase [EC:3.5.1.59]
    3.5.1.60 N-(long-chain-acyl)ethanolamine deacylase
      K13720 NAAA; N-(long-chain-acyl)ethanolamine deacylase [EC:3.5.1.60]
    3.5.1.62 acetylputrescine deacetylase
    3.5.1.63 4-acetamidobutyrate deacetylase
    3.5.1.64 Nalpha-benzyloxycarbonylleucine hydrolase
    3.5.1.65 theanine hydrolase
    3.5.1.66 2-(hydroxymethyl)-3-(acetamidomethylene)succinate hydrolase
    3.5.1.67 4-methyleneglutaminase
    3.5.1.68 N-formylglutamate deformylase
      K01458 hutG; N-formylglutamate deformylase [EC:3.5.1.68]
    3.5.1.69 glycosphingolipid deacylase
    3.5.1.70 aculeacin-A deacylase
    3.5.1.71 N-feruloylglycine deacylase
    3.5.1.72 D-benzoylarginine-4-nitroanilide amidase
    3.5.1.73 carnitinamidase
    3.5.1.74 chenodeoxycholoyltaurine hydrolase
    3.5.1.75 urethanase
      K28935 amdA; urethanase [EC:3.5.1.75]
    3.5.1.76 arylalkyl acylamidase
    3.5.1.77 N-carbamoyl-D-amino-acid hydrolase
      K01459 E3.5.1.77; N-carbamoyl-D-amino-acid hydrolase [EC:3.5.1.77]
    3.5.1.78 glutathionylspermidine amidase
      K01460 gsp; glutathionylspermidine amidase/synthetase [EC:3.5.1.78 6.3.1.8]
    3.5.1.79 phthalyl amidase
    3.5.1.81 N-acyl-D-amino-acid deacylase
      K06015 E3.5.1.81; N-acyl-D-amino-acid deacylase [EC:3.5.1.81]
    3.5.1.82 N-acyl-D-glutamate deacylase
      K01461 E3.5.1.82; N-acyl-D-glutamate deacylase [EC:3.5.1.82]
    3.5.1.83 N-acyl-D-aspartate deacylase
      K20817 E3.5.1.83; N-acyl-D-aspartate deacylase [EC:3.5.1.83]
    3.5.1.84 biuret amidohydrolase
      K23359 biuH; biuret amidohydrolase [EC:3.5.1.84]
    3.5.1.85 (S)-N-acetyl-1-phenylethylamine hydrolase
    3.5.1.86 mandelamide amidase
      K18541 mdlY; mandelamide amidase [EC:3.5.1.86]
    3.5.1.87 N-carbamoyl-L-amino-acid hydrolase
      K06016 pydC; beta-ureidopropionase / N-carbamoyl-L-amino-acid hydrolase [EC:3.5.1.6 3.5.1.87]
    3.5.1.88 peptide deformylase
      K01462 PDF, def; peptide deformylase [EC:3.5.1.88]
    3.5.1.89 N-acetylglucosaminylphosphatidylinositol deacetylase
      K03434 PIGL; N-acetylglucosaminylphosphatidylinositol deacetylase [EC:3.5.1.89]
    3.5.1.90 adenosylcobinamide hydrolase
      K08260 cbiZ; adenosylcobinamide hydrolase [EC:3.5.1.90]
    3.5.1.91 N-substituted formamide deformylase
      K07047 nfdA; N-substituted formamide deformylase [EC:3.5.1.91]
    3.5.1.92 pantetheine hydrolase
      K08069 VNN; pantetheine hydrolase [EC:3.5.1.92]
    3.5.1.93 glutaryl-7-aminocephalosporanic-acid acylase
      K12748 gca; glutaryl-7-aminocephalosporanic-acid acylase [EC:3.5.1.93]
    3.5.1.94 gamma-glutamyl-gamma-aminobutyrate hydrolase
      K09473 puuD; gamma-glutamyl-gamma-aminobutyrate hydrolase [EC:3.5.1.94]
    3.5.1.95 N-malonylurea hydrolase
      K19795 E3.5.1.95; ureidomalonase [EC:3.5.1.95]
    3.5.1.96 succinylglutamate desuccinylase
      K05526 astE; succinylglutamate desuccinylase [EC:3.5.1.96]
    3.5.1.97 acyl-homoserine-lactone acylase
      K07116 pvdQ, quiP; acyl-homoserine-lactone acylase [EC:3.5.1.97]
    3.5.1.98 histone deacetylase
      K06067 HDAC1_2; histone deacetylase 1/2 [EC:3.5.1.98]
      K11404 HDAC3; histone deacetylase 3 [EC:3.5.1.98]
      K11405 HDAC8; histone deacetylase 8 [EC:3.5.1.98]
      K11406 HDAC4_5; histone deacetylase 4/5 [EC:3.5.1.98]
      K11407 HDAC6; histone deacetylase 6 [EC:3.5.1.98]
      K11408 HDAC7; histone deacetylase 7 [EC:3.5.1.98]
      K11409 HDAC9; histone deacetylase 9 [EC:3.5.1.98]
      K11418 HDAC11; histone deacetylase 11 [EC:3.5.1.98]
      K11482 HOS1; histone deacetylase HOS1 [EC:3.5.1.98]
      K11483 HOS2; histone deacetylase HOS2 [EC:3.5.1.98]
      K11484 HOS3; histone deacetylase HOS3 [EC:3.5.1.98]
      K18671 HDAC10; histone deacetylase 10 [EC:3.5.1.98]
    3.5.1.99 fatty acid amide hydrolase
      K15528 FAAH; fatty acid amide hydrolase [EC:3.5.1.99]
      K19176 FAAH2; fatty acid amide hydrolase 2 [EC:3.5.1.99]
    3.5.1.100 (R)-amidase
      K18540 ramA; (R)-amidase [EC:3.5.1.100]
    3.5.1.101 L-proline amide hydrolase
      K18457 laaA; L-proline amide hydrolase [EC:3.5.1.101]
    3.5.1.102 2-amino-5-formylamino-6-ribosylaminopyrimidin-4(3H)-one 5'-monophosphate deformylase
      K14653 arfB; 2-amino-5-formylamino-6-ribosylaminopyrimidin-4(3H)-one 5'-monophosphate deformylase [EC:3.5.1.102]
    3.5.1.103 N-acetyl-1-D-myo-inositol-2-amino-2-deoxy-alpha-D-glucopyranoside deacetylase
      K15525 mshB; N-acetyl-1-D-myo-inositol-2-amino-2-deoxy-alpha-D-glucopyranoside deacetylase [EC:3.5.1.103]
    3.5.1.104 peptidoglycan-N-acetylglucosamine deacetylase
      K22278 pgdA; peptidoglycan-N-acetylglucosamine deacetylase [EC:3.5.1.104]
    3.5.1.105 chitin disaccharide deacetylase
      K03478 chbG; chitin disaccharide deacetylase [EC:3.5.1.105]
      K18454 deaA; chitin disaccharide deacetylase [EC:3.5.1.105]
    3.5.1.106 N-formylmaleamate deformylase
      K15357 nicD; N-formylmaleamate deformylase [EC:3.5.1.106]
    3.5.1.107 maleamate amidohydrolase
      K13995 nicF; maleamate amidohydrolase [EC:3.5.1.107]
    3.5.1.108 UDP-3-O-acyl-N-acetylglucosamine deacetylase
      K02535 lpxC; UDP-3-O-[3-hydroxymyristoyl] N-acetylglucosamine deacetylase [EC:3.5.1.108]
      K16363 lpxC-fabZ; UDP-3-O-[3-hydroxymyristoyl] N-acetylglucosamine deacetylase / 3-hydroxyacyl-[acyl-carrier-protein] dehydratase [EC:3.5.1.108 4.2.1.59]
    3.5.1.109 sphingomyelin deacylase
    3.5.1.110 ureidoacrylate amidohydrolase
      K09020 rutB; ureidoacrylate peracid hydrolase [EC:3.5.1.110]
    3.5.1.111 2-oxoglutaramate amidase
      K08590 nit; 2-oxoglutaramate amidase [EC:3.5.1.111]
    3.5.1.112 2'-N-acetylparomamine deacetylase
      K13551 btrD; 2'-N-acetylparomamine deacetylase [EC:3.5.1.112]
      K17078 neoL; 2'-N-acetylparomamine deacetylase / 2'''-acetyl-6'''-hydroxyneomycin deacetylase [EC:3.5.1.112 3.5.1.113]
    3.5.1.113 2'''-acetyl-6'''-hydroxyneomycin C deacetylase
      K17078 neoL; 2'-N-acetylparomamine deacetylase / 2'''-acetyl-6'''-hydroxyneomycin deacetylase [EC:3.5.1.112 3.5.1.113]
    3.5.1.114 N-acyl-aromatic-L-amino acid amidohydrolase
      K18458 ACY3; N-acyl-aromatic-L-amino acid amidohydrolase [EC:3.5.1.114]
    3.5.1.115 mycothiol S-conjugate amidase
      K18455 mca; mycothiol S-conjugate amidase [EC:3.5.1.115]
    3.5.1.116 ureidoglycolate amidohydrolase
      K18151 UAH; ureidoglycolate amidohydrolase [EC:3.5.1.116]
    3.5.1.117 6-aminohexanoate-oligomer endohydrolase
      K19963 nylC; 6-aminohexanoate-oligomer endohydrolase [EC:3.5.1.117]
    3.5.1.118 gamma-glutamyl hercynylcysteine S-oxide hydrolase
      K07008 egtC; gamma-glutamyl hercynylcysteine S-oxide hydrolase [EC:3.5.1.118]
    3.5.1.119 Pup amidohydrolase
      K20814 dop; Pup amidohydrolase [EC:3.5.1.119]
    3.5.1.121 protein N-terminal asparagine amidohydrolase
      K14662 NTAN1; protein N-terminal asparagine amidohydrolase [EC:3.5.1.121]
    3.5.1.122 protein N-terminal glutamine amidohydrolase
      K21286 NTAQ1; protein N-terminal glutamine amidohydrolase [EC:3.5.1.122]
    3.5.1.123 gamma-glutamylanilide hydrolase
      K21287 atdA2; gamma-glutamylanilide hydrolase [EC:3.5.1.123]
    3.5.1.124 protein deglycase
      K03152 thiJ; protein deglycase [EC:3.5.1.124]
      K05520 yhbO; deglycase [EC:3.5.1.124]
      K05523 hchA; D-lactate dehydratase / protein deglycase [EC:4.2.1.130 3.5.1.124]
      K05687 PARK7; protein DJ-1 [EC:3.5.1.124]
    3.5.1.125 N2-acetyl-L-2,4-diaminobutanoate deacetylase
      K15784 doeB; N2-acetyl-L-2,4-diaminobutanoate deacetylase [EC:3.5.1.125]
    3.5.1.126 oxamate amidohydrolase
      K22602 hpxW; oxamate amidohydrolase [EC:3.5.1.126]
    3.5.1.127 jasmonoyl-L-amino acid hydrolase
      K21604 IAR3, ILL6; jasmonoyl-L-amino acid hydrolase [EC:3.5.1.127]
    3.5.1.128 deaminated glutathione amidase
      K11206 NIT1, ybeM; deaminated glutathione amidase [EC:3.5.1.128]
    3.5.1.129 N5-(cytidine 5'-diphosphoramidyl)-L-glutamine hydrolase
      K23150 E3.5.1.129; N5-(cytidine 5'-diphosphoramidyl)-L-glutamine hydrolase [EC:3.5.1.129]
    3.5.1.130 [amino group carrier protein]-lysine hydrolase
      K05831 lysK, argE; [amino group carrier protein]-lysine/ornithine hydrolase [EC:3.5.1.130 3.5.1.132]
    3.5.1.131 1-carboxybiuret hydrolase
      K19837 atzE; 1-carboxybiuret hydrolase [EC:3.5.1.131]
    3.5.1.132 [amino group carrier protein]-ornithine hydrolase
      K05831 lysK, argE; [amino group carrier protein]-lysine/ornithine hydrolase [EC:3.5.1.130 3.5.1.132]
    3.5.1.133 Nalpha-acyl-L-glutamine aminoacylase
      K23726 agaA; Nalpha-acyl-L-glutamine aminoacylase [EC:3.5.1.133]
    3.5.1.134 (indol-3-yl)acetyl-L-aspartate hydrolase
      K25379 iaaH; indole-3-acetyl-L-aspartate hydrolase [EC:3.5.1.134]
    3.5.1.135 N4-acetylcytidine amidohydrolase
      K09900 E3.5.1.135; N4-acetylcytidine amidohydrolase [EC:3.5.1.135]
    3.5.1.136 N,N'-diacetylchitobiose non-reducing end deacetylase
      K22408 dac; N,N'-diacetylchitobiose non-reducing end deacetylase [EC:3.5.1.136]
    3.5.1.137 N-methylcarbamate hydrolase
      K25604 E3.5.1.137; N-methylcarbamate hydrolase [EC:3.5.1.137]
    3.5.1.138 lipoamidase
      K26817 lpa; lipoamidase [EC:3.5.1.138]
    3.5.1.139 guanylurea hydrolase
      K28690 guuH; guanylurea hydrolase [EC:3.5.1.139]
    3.5.1.140 carboxyguanidine deiminase
      K28692 cgdA; carboxyguanidine deiminase [EC:3.5.1.140]
      K28693 cgdB; carboxyguanidine deiminase [EC:3.5.1.140]
    3.5.1.141 methylenediurea deaminase
  3.5.2 In cyclic amides
    3.5.2.1 barbiturase
      K19794 bar; barbiturase [EC:3.5.2.1]
    3.5.2.2 dihydropyrimidinase
      K01464 DPYS, dht, hydA; dihydropyrimidinase [EC:3.5.2.2]
    3.5.2.3 dihydroorotase
      K01465 URA4, pyrC; dihydroorotase [EC:3.5.2.3]
      K11540 CAD; carbamoyl-phosphate synthase / aspartate carbamoyltransferase / dihydroorotase [EC:6.3.5.5 2.1.3.2 3.5.2.3]
    3.5.2.4 carboxymethylhydantoinase
    3.5.2.5 allantoinase
      K01466 allB; allantoinase [EC:3.5.2.5]
      K16842 hpxB; allantoinase [EC:3.5.2.5]
    3.5.2.6 beta-lactamase
      K01467 ampC; beta-lactamase class C [EC:3.5.2.6]
      K17836 penP; beta-lactamase class A [EC:3.5.2.6]
      K17837 bla2, blm, ccrA, blaB; metallo-beta-lactamase class B [EC:3.5.2.6]
      K17838 oxa; beta-lactamase class D [EC:3.5.2.6]
      K18698 blaTEM; beta-lactamase class A TEM [EC:3.5.2.6]
      K18699 blaSHV; beta-lactamase class A SHV [EC:3.5.2.6]
      K18766 blaZ; beta-lactamase class A BlaZ [EC:3.5.2.6]
      K18767 blaCTX-M; beta-lactamase class A CTX-M [EC:3.5.2.6]
      K18768 blaKPC; beta-lactamase class A KPC [EC:3.5.2.6]
      K18780 blaNDM; metallo-beta-lactamase class B NDM [EC:3.5.2.6]
      K18781 blaVIM; metallo-beta-lactamase class B VIM [EC:3.5.2.6]
      K18782 blaIMP; metallo-beta-lactamase class B IMP [EC:3.5.2.6]
      K18790 blaOXA-1; beta-lactamase class D OXA-1 [EC:3.5.2.6]
      K18791 blaOXA-2; beta-lactamase class D OXA-2 [EC:3.5.2.6]
      K18792 blaOXA-10; beta-lactamase class D OXA-10 [EC:3.5.2.6]
      K18793 blaOXA-23; beta-lactamase class D OXA-23 [EC:3.5.2.6]
      K18794 blaOXA-51; beta-lactamase class D OXA-51 [EC:3.5.2.6]
      K18795 blaCARB-1; beta-lactamase class A CARB-1, PSE family [EC:3.5.2.6]
      K18796 blaLEN; beta-lactamase class A LEN [EC:3.5.2.6]
      K18797 blaPER; beta-lactamase class A PER [EC:3.5.2.6]
      K18970 blaGES; beta-lactamase class A GES [EC:3.5.2.6]
      K18971 blaOXA-24; beta-lactamase class D OXA-24 [EC:3.5.2.6]
      K18972 blaOXA-58; beta-lactamase class D OXA-58 [EC:3.5.2.6]
      K18973 blaOXA-50; beta-lactamase class D OXA-50 [EC:3.5.2.6]
      K18976 blaOXA-48; beta-lactamase class D OXA-48 [EC:3.5.2.6]
      K19095 blaCMY-1; beta-lactamase class C CMY-1 [EC:3.5.2.6]
      K19096 blaCMY-2; beta-lactamase class C CMY-2 [EC:3.5.2.6]
      K19097 blaVEB; beta-lactamase class A VEB [EC:3.5.2.6]
      K19098 blaOXA-9; beta-lactamase class D OXA-9 [EC:3.5.2.6]
      K19099 blaGIM; metallo-beta-lactamase class B GIM [EC:3.5.2.6]
      K19100 blaDHA; beta-lactamase class C DHA [EC:3.5.2.6]
      K19101 blaFOX; beta-lactamase class C FOX [EC:3.5.2.6]
      K19209 blaOXA-42; beta-lactamase class D OXA-42 [EC:3.5.2.6]
      K19210 blaOXA-61; beta-lactamase class D OXA-61 [EC:3.5.2.6]
      K19211 blaOXA-62; beta-lactamase class D OXA-62 [EC:3.5.2.6]
      K19212 blaOXA-63; beta-lactamase class D OXA-63 [EC:3.5.2.6]
      K19213 blaOXA-12; beta-lactamase class D OXA-12 [EC:3.5.2.6]
      K19214 blaACC; beta-lactamase class C ACC [EC:3.5.2.6]
      K19215 blaACT_MIR; beta-lactamase class C ACT/MIR [EC:3.5.2.6]
      K19216 blaIND; metallo-beta-lactamase class B IND [EC:3.5.2.6]
      K19217 blaCARB-17; beta-lactamase class A CARB-17 [EC:3.5.2.6]
      K19218 blaCARB-5; beta-lactamase class A CARB-5, RTG family [EC:3.5.2.6]
      K19316 blaIMI; beta-lactamase class A IMI [EC:3.5.2.6]
      K19317 blaBEL; beta-lactamase class A BEL [EC:3.5.2.6]
      K19318 blaOXA-213; beta-lactamase class D OXA-213 [EC:3.5.2.6]
      K19319 blaOXA-134; beta-lactamase class D OXA-134 [EC:3.5.2.6]
      K19320 blaOXA-211; beta-lactamase class D OXA-211 [EC:3.5.2.6]
      K19321 blaOXA-214; beta-lactamase class D OXA-214 [EC:3.5.2.6]
      K19322 blaOXA-229; beta-lactamase class D OXA-229 [EC:3.5.2.6]
      K20319 blaADC; beta-lactamase class C ADC [EC:3.5.2.6]
      K20320 blaPDC; beta-lactamase class C PDC [EC:3.5.2.6]
      K21266 blaOXA-286; beta-lactamase class D OXA-286 [EC:3.5.2.6]
      K21276 blaOXA-22; beta-lactamase class D OXA-22 [EC:3.5.2.6]
      K21277 blaOXA-60; beta-lactamase class D OXA-60 [EC:3.5.2.6]
      K22331 blaOXA-184; beta-lactamase class D OXA-184 [EC:3.5.2.6]
      K22332 blaOXA-548; beta-lactamase class D OXA-548 [EC:3.5.2.6]
      K22333 blaOXA-493; beta-lactamase class D OXA-493 [EC:3.5.2.6]
      K22334 blaOXA-464; beta-lactamase class D OXA-464 [EC:3.5.2.6]
      K22335 blaOXA-114; beta-lactamase class D OXA-114 [EC:3.5.2.6]
      K22346 blaSME; beta-lactamase class A SME [EC:3.5.2.6]
      K22351 blaOXA-209; beta-lactamase class D OXA-209 [EC:3.5.2.6]
      K22352 blaOXA-29; beta-lactamase class D OXA-29 [EC:3.5.2.6]
      K24153 blaOXY; beta-lactamase class A OXY [EC:3.5.2.6]
      K24159 blaLAP; beta-lactamase class A LAP [EC:3.5.2.6]
      K24161 blaGOP; beta-lactamase class B GOB [EC:3.5.2.6]
      K24162 blaBlaB; beta-lactamase class B BlaB [EC:3.5.2.6]
    3.5.2.7 imidazolonepropionase
      K01468 hutI, AMDHD1; imidazolonepropionase [EC:3.5.2.7]
    3.5.2.9 5-oxoprolinase (ATP-hydrolysing)
      K01469 OPLAH, OXP1, oplAH; 5-oxoprolinase (ATP-hydrolysing) [EC:3.5.2.9]
      K07160 pxpA; 5-oxoprolinase (ATP-hydrolysing) subunit A [EC:3.5.2.9]
      K23123 pxpB; 5-oxoprolinase (ATP-hydrolysing) subunit B [EC:3.5.2.9]
      K23124 pxpC; 5-oxoprolinase (ATP-hydrolysing) subunit C [EC:3.5.2.9]
    3.5.2.10 creatininase
      K01470 E3.5.2.10; creatinine amidohydrolase [EC:3.5.2.10]
    3.5.2.11 L-lysine-lactamase
    3.5.2.12 6-aminohexanoate-cyclic-dimer hydrolase
      K01471 nylA; 6-aminohexanoate-cyclic-dimer hydrolase [EC:3.5.2.12]
    3.5.2.13 2,5-dioxopiperazine hydrolase
    3.5.2.14 N-methylhydantoinase (ATP-hydrolysing)
      K01473 hyuA; N-methylhydantoinase A [EC:3.5.2.14]
      K01474 hyuB; N-methylhydantoinase B [EC:3.5.2.14]
    3.5.2.15 cyanuric acid amidohydrolase
      K03383 atzD; cyanuric acid amidohydrolase [EC:3.5.2.15]
    3.5.2.16 maleimide hydrolase
    3.5.2.17 hydroxyisourate hydrolase
      K07127 uraH, pucM, hiuH; 5-hydroxyisourate hydrolase [EC:3.5.2.17]
      K13484 TTHL; 5-hydroxyisourate hydrolase / 2-oxo-4-hydroxy-4-carboxy-5-ureidoimidazoline decarboxylase [EC:3.5.2.17 4.1.1.97]
      K19964 HIUH; hydroxyisourate hydrolase [EC:3.5.2.17]
    3.5.2.18 enamidase
      K15358 ena; enamidase [EC:3.5.2.18]
    3.5.2.19 streptothricin hydrolase
      K20816 sttH; streptothricin hydrolase [EC:3.5.2.19]
    3.5.2.20 isatin hydrolase
      K01475 E3.5.2.20; isatin hydrolase [EC:3.5.2.20]
  3.5.3 In linear amidines
    3.5.3.1 arginase
      K01476 rocF, arg; arginase [EC:3.5.3.1]
    3.5.3.2 guanidinoacetase
    3.5.3.3 creatinase
      K08688 E3.5.3.3; creatinase [EC:3.5.3.3]
    3.5.3.4 allantoicase
      K01477 alc, ALLC; allantoicase [EC:3.5.3.4]
    3.5.3.5 formimidoylaspartate deiminase
    3.5.3.6 arginine deiminase
      K01478 arcA; arginine deiminase [EC:3.5.3.6]
    3.5.3.7 guanidinobutyrase
      K12255 gbuA; guanidinobutyrase [EC:3.5.3.7]
      K25365 gbh; guanidinobutyrase / D-arginase [EC:3.5.3.7 3.5.3.10]
      K27001 GDAH, AGMAT; taurocyamine/4-guanidinobutanoate/3-guanidinopropanoate hydrolase [EC:3.5.3.- 3.5.3.7 3.5.3.17]
    3.5.3.8 formimidoylglutamase
      K01479 hutG; formiminoglutamase [EC:3.5.3.8]
    3.5.3.9 allantoate deiminase
      K02083 allC; allantoate deiminase [EC:3.5.3.9]
    3.5.3.10 D-arginase
      K25365 gbh; guanidinobutyrase / D-arginase [EC:3.5.3.7 3.5.3.10]
    3.5.3.11 agmatinase
      K01480 speB; agmatinase [EC:3.5.3.11]
    3.5.3.12 agmatine deiminase
      K10536 aguA; agmatine deiminase [EC:3.5.3.12]
    3.5.3.13 formimidoylglutamate deiminase
      K05603 hutF; formimidoylglutamate deiminase [EC:3.5.3.13]
    3.5.3.14 amidinoaspartase
    3.5.3.15 protein-arginine deiminase
      K01481 E3.5.3.15; protein-arginine deiminase [EC:3.5.3.15]
      K24669 PADI4, PAD4; protein-arginine deiminase 4 [EC:3.5.3.15]
    3.5.3.16 methylguanidinase
    3.5.3.17 guanidinopropionase
      K18459 gpuA; guanidinopropionase [EC:3.5.3.17]
      K27001 GDAH, AGMAT; taurocyamine/4-guanidinobutanoate/3-guanidinopropanoate hydrolase [EC:3.5.3.- 3.5.3.7 3.5.3.17]
    3.5.3.18 dimethylargininase
      K01482 DDAH, ddaH; dimethylargininase [EC:3.5.3.18]
    3.5.3.20 diguanidinobutanase
    3.5.3.22 proclavaminate amidinohydrolase
      K12676 pah; proclavaminate amidinohydrolase [EC:3.5.3.22]
    3.5.3.23 N-succinylarginine dihydrolase
      K01484 astB; succinylarginine dihydrolase [EC:3.5.3.23]
    3.5.3.24 N1-aminopropylagmatine ureohydrolase
      K27683 apauh; N1-aminopropylagmatine ureohydrolase [EC:3.5.3.24]
    3.5.3.25 Nomega-hydroxy-L-arginine amidinohydrolase
      K19723 dcsB; Nomega-hydroxy-L-arginine amidinohydrolase [EC:3.5.3.25]
    3.5.3.26 (S)-ureidoglycine aminohydrolase
      K14977 ylbA, UGHY; (S)-ureidoglycine aminohydrolase [EC:3.5.3.26]
    3.5.3.27 arginine dihydrolase
      K27542 argZ; arginine dihydrolase / ornithine cyclodeaminase [EC:3.5.3.27 4.3.1.12]
      K27545 argZ; arginine dihydrolase [EC:3.5.3.27]
  3.5.4 In cyclic amidines
    3.5.4.1 cytosine deaminase
      K01485 codA; cytosine/creatinine deaminase [EC:3.5.4.1 3.5.4.21]
      K03365 FCY1; cytosine/creatinine deaminase [EC:3.5.4.1 3.5.4.21]
    3.5.4.2 adenine deaminase
      K01486 ade; adenine deaminase [EC:3.5.4.2]
      K21053 ade; adenine deaminase [EC:3.5.4.2]
    3.5.4.3 guanine deaminase
      K01487 guaD, GDA; guanine deaminase [EC:3.5.4.3]
    3.5.4.4 adenosine deaminase
      K01488 add, ADA; adenosine deaminase [EC:3.5.4.4]
      K05810 LACC1, yfiH; purine-nucleoside/S-methyl-5'-thioadenosine phosphorylase / adenosine deaminase [EC:2.4.2.1 2.4.2.28 3.5.4.4]
      K19572 CECR1, ADA2; adenosine deaminase CECR1 [EC:3.5.4.4]
    3.5.4.5 cytidine deaminase
      K01489 cdd, CDA; cytidine deaminase [EC:3.5.4.5]
      K28865 CDADC1; cytidine deaminase [EC:3.5.4.5]
    3.5.4.6 AMP deaminase
      K01490 AMPD; AMP deaminase [EC:3.5.4.6]
    3.5.4.7 ADP deaminase
    3.5.4.8 aminoimidazolase
    3.5.4.9 methenyltetrahydrofolate cyclohydrolase
      K00288 MTHFD; methylenetetrahydrofolate dehydrogenase (NADP+) / methenyltetrahydrofolate cyclohydrolase / formyltetrahydrofolate synthetase [EC:1.5.1.5 3.5.4.9 6.3.4.3]
      K01491 folD; methylenetetrahydrofolate dehydrogenase (NADP+) / methenyltetrahydrofolate cyclohydrolase [EC:1.5.1.5 3.5.4.9]
      K01500 fchA; methenyltetrahydrofolate cyclohydrolase [EC:3.5.4.9]
      K13403 MTHFD2; methylenetetrahydrofolate dehydrogenase(NAD+) / 5,10-methenyltetrahydrofolate cyclohydrolase [EC:1.5.1.15 3.5.4.9]
    3.5.4.10 IMP cyclohydrolase
      K00602 purH; phosphoribosylaminoimidazolecarboxamide formyltransferase / IMP cyclohydrolase [EC:2.1.2.3 3.5.4.10]
      K11176 purO; IMP cyclohydrolase [EC:3.5.4.10]
    3.5.4.11 pterin deaminase
    3.5.4.12 dCMP deaminase
      K01493 comEB; dCMP deaminase [EC:3.5.4.12]
      K26030 CD; Straboviridae deoxycytidylate deaminase [EC:3.5.4.12]
    3.5.4.13 dCTP deaminase
      K01494 dcd; dCTP deaminase [EC:3.5.4.13]
    3.5.4.15 guanosine deaminase
      K28932 GSDA; guanosine deaminase [EC:3.5.4.15]
    3.5.4.16 GTP cyclohydrolase I
      K01495 GCH1, folE; GTP cyclohydrolase IA [EC:3.5.4.16]
      K09007 folE2; GTP cyclohydrolase IB [EC:3.5.4.16]
      K22391 E3.5.4.16; GTP cyclohydrolase I [EC:3.5.4.16]
    3.5.4.17 adenosine-phosphate deaminase
    3.5.4.18 ATP deaminase
    3.5.4.19 phosphoribosyl-AMP cyclohydrolase
      K01496 hisI; phosphoribosyl-AMP cyclohydrolase [EC:3.5.4.19]
      K11755 hisIE; phosphoribosyl-AMP cyclohydrolase / phosphoribosyl-ATP pyrophosphohydrolase [EC:3.5.4.19 3.6.1.31]
      K14152 HIS4; phosphoribosyl-ATP pyrophosphohydrolase / phosphoribosyl-AMP cyclohydrolase / histidinol dehydrogenase [EC:3.6.1.31 3.5.4.19 1.1.1.23]
    3.5.4.20 pyrithiamine deaminase
    3.5.4.21 creatinine deaminase
      K01485 codA; cytosine/creatinine deaminase [EC:3.5.4.1 3.5.4.21]
      K03365 FCY1; cytosine/creatinine deaminase [EC:3.5.4.1 3.5.4.21]
    3.5.4.22 1-pyrroline-4-hydroxy-2-carboxylate deaminase
      K21062 lhpC; 1-pyrroline-4-hydroxy-2-carboxylate deaminase [EC:3.5.4.22]
    3.5.4.23 blasticidin-S deaminase
      K06017 BSD; blasticidin-S deaminase [EC:3.5.4.23]
    3.5.4.24 sepiapterin deaminase
    3.5.4.25 GTP cyclohydrolase II
      K01497 ribA, RIB1; GTP cyclohydrolase II [EC:3.5.4.25]
      K14652 ribBA; 3,4-dihydroxy 2-butanone 4-phosphate synthase / GTP cyclohydrolase II [EC:4.1.99.12 3.5.4.25]
    3.5.4.26 diaminohydroxyphosphoribosylaminopyrimidine deaminase
      K01498 ribD1; diaminohydroxyphosphoribosylaminopyrimidine deaminase [EC:3.5.4.26]
      K11752 ribD; diaminohydroxyphosphoribosylaminopyrimidine deaminase / 5-amino-6-(5-phosphoribosylamino)uracil reductase [EC:3.5.4.26 1.1.1.193]
    3.5.4.27 methenyltetrahydromethanopterin cyclohydrolase
      K01499 mch; methenyltetrahydromethanopterin cyclohydrolase [EC:3.5.4.27]
    3.5.4.28 S-adenosylhomocysteine deaminase
      K12960 mtaD; 5-methylthioadenosine/S-adenosylhomocysteine deaminase [EC:3.5.4.31 3.5.4.28]
    3.5.4.29 GTP cyclohydrolase IIa
      K08096 gch3; GTP cyclohydrolase IIa [EC:3.5.4.29]
    3.5.4.30 dCTP deaminase (dUMP-forming)
      K09887 dcd; dCTP deaminase (dUMP-forming) [EC:3.5.4.30]
    3.5.4.31 S-methyl-5'-thioadenosine deaminase
      K12960 mtaD; 5-methylthioadenosine/S-adenosylhomocysteine deaminase [EC:3.5.4.31 3.5.4.28]
    3.5.4.32 8-oxoguanine deaminase
      K18456 E3.5.4.32; 8-oxoguanine deaminase [EC:3.5.4.32]
    3.5.4.33 tRNA(adenine34) deaminase
      K11991 tadA; tRNA(adenine34) deaminase [EC:3.5.4.33]
    3.5.4.34 tRNAAla(adenine37) deaminase
      K15440 TAD1, ADAT1; tRNA-specific adenosine deaminase 1 [EC:3.5.4.34]
    3.5.4.35 tRNA(cytosine8) deaminase
      K16930 cdat8; tRNA(cytosine8) deaminase [EC:3.5.4.35]
    3.5.4.36 mRNA(cytosine6666) deaminase
      K16932 APOBEC1; C->U-editing enzyme APOBEC1 [EC:3.5.4.36]
    3.5.4.37 double-stranded RNA adenine deaminase
      K12968 ADAR, ADAR1; double-stranded RNA-specific adenosine deaminase [EC:3.5.4.37]
    3.5.4.38 single-stranded DNA cytosine deaminase
      K10989 AICDA, AID; activation-induced cytidine deaminase [EC:3.5.4.38]
    3.5.4.39 GTP cyclohydrolase IV
      K17488 mptA; GTP cyclohydrolase IV [EC:3.5.4.39]
    3.5.4.40 aminodeoxyfutalosine deaminase
      K18286 add; aminodeoxyfutalosine deaminase [EC:3.5.4.40]
      K20810 mqnX; aminodeoxyfutalosine deaminase [EC:3.5.4.40]
    3.5.4.41 5'-deoxyadenosine deaminase
    3.5.4.42 N-isopropylammelide isopropylaminohydrolase
      K08710 atzC; N-isopropylammelide isopropylaminohydrolase [EC:3.5.4.42]
    3.5.4.43 hydroxydechloroatrazine ethylaminohydrolase
      K03382 atzB; hydroxydechloroatrazine ethylaminohydrolase [EC:3.5.4.43]
    3.5.4.44 ectoine hydrolase
      K15783 doeA; ectoine hydrolase [EC:3.5.4.44]
    3.5.4.45 melamine deaminase
      K21593 triA; melamine deaminase [EC:3.5.4.45]
    3.5.4.46 cAMP deaminase
      K21589 cadD; cAMP deaminase [EC:3.5.4.46]
  3.5.5 In nitriles
    3.5.5.1 nitrilase
      K01501 E3.5.5.1; nitrilase [EC:3.5.5.1]
    3.5.5.2 ricinine nitrilase
    3.5.5.4 cyanoalanine nitrilase
      K13035 NIT4; beta-cyano-L-alanine hydratase/nitrilase [EC:3.5.5.4 4.2.1.65]
    3.5.5.5 arylacetonitrilase
      K20766 E3.5.5.5; arylacetonitrilase [EC:3.5.5.5]
    3.5.5.6 bromoxynil nitrilase
      K20806 bxn; bromoxynil nitrilase [EC:3.5.5.6]
    3.5.5.7 aliphatic nitrilase
      K01502 E3.5.5.7; aliphatic nitrilase [EC:3.5.5.7]
    3.5.5.8 thiocyanate hydrolase
      K20760 scnA; thiocyanate hydrolase subunit alpha [EC:3.5.5.8]
      K20761 scnB; thiocyanate hydrolase subunit beta [EC:3.5.5.8]
      K20762 scnC; thiocyanate hydrolase subunit gamma [EC:3.5.5.8]
  3.5.99 In other compounds
    3.5.99.1 riboflavinase
    3.5.99.2 aminopyrimidine aminohydrolase
      K00877 THI20; hydroxymethylpyrimidine/phosphomethylpyrimidine kinase / thiaminase [EC:2.7.1.49 2.7.4.7 3.5.99.2]
      K03707 tenA; thiaminase (transcriptional activator TenA) [EC:3.5.99.2]
    3.5.99.5 2-aminomuconate deaminase
      K15067 amnD; 2-aminomuconate deaminase [EC:3.5.99.5]
    3.5.99.6 glucosamine-6-phosphate deaminase
      K02564 nagB, GNPDA; glucosamine-6-phosphate deaminase [EC:3.5.99.6]
    3.5.99.7 1-aminocyclopropane-1-carboxylate deaminase
      K01505 E3.5.99.7; 1-aminocyclopropane-1-carboxylate deaminase [EC:3.5.99.7]
    3.5.99.8 5-nitroanthranilic acid aminohydrolase
      K20763 naaA; 5-nitroanthranilic acid aminohydrolase [EC:3.5.99.8]
    3.5.99.9 2-nitroimidazole nitrohydrolase
      K20764 nnhA; 2-nitroimidazole nitrohydrolase [EC:3.5.99.9]
    3.5.99.10 2-iminobutanoate/2-iminopropanoate deaminase
      K09022 ridA, tdcF, RIDA; 2-iminobutanoate/2-iminopropanoate deaminase [EC:3.5.99.10]
    3.5.99.11 2-aminomuconate deaminase (2-hydroxymuconate-forming)
      K20931 cnbZ; 2-aminomuconate deaminase (2-hydroxymuconate-forming) [EC:3.5.99.11]
    3.5.99.12 salsolinol synthase
      K27544 UBCL1; salsolinol synthase [EC:3.5.99.12]
    3.5.99.13 strictosidine synthase
      K01757 STR1; strictosidine synthase [EC:3.5.99.13]
    3.5.99.14 (S)-norcoclaurine synthase
      K13382 NCS; (S)-norcoclaurine synthase [EC:3.5.99.14]
    3.5.99.15 deacetylisoipecoside synthase
    3.5.99.16 deacetylipecoside synthase
3.6 Acting on acid anhydrides
  3.6.1 In phosphorus-containing anhydrides
    3.6.1.1 inorganic diphosphatase
      K01507 ppa; inorganic pyrophosphatase [EC:3.6.1.1]
      K06019 ppaX; pyrophosphatase PpaX [EC:3.6.1.1]
      K11725 LHPP; phospholysine phosphohistidine inorganic pyrophosphate phosphatase [EC:3.6.1.1 3.1.3.-]
      K11726 NURF38; nucleosome-remodeling factor 38 kDa subunit [EC:3.6.1.1]
      K15986 ppaC; manganese-dependent inorganic pyrophosphatase [EC:3.6.1.1]
    3.6.1.2 trimetaphosphatase
    3.6.1.5 apyrase
      K01510 ENTPD1_3_8, CD39; apyrase [EC:3.6.1.5]
      K14641 APY; apyrase [EC:3.6.1.5]
      K14642 YND1; Golgi apyrase [EC:3.6.1.5]
    3.6.1.6 nucleoside diphosphate phosphatase
      K01511 ENTPD5_6; ectonucleoside triphosphate diphosphohydrolase 5/6 [EC:3.6.1.6]
      K12304 CANT1; soluble calcium-activated nucleotidase 1 [EC:3.6.1.6]
      K12305 ENTPD4, LALP70; ectonucleoside triphosphate diphosphohydrolase 4 [EC:3.6.1.6]
    3.6.1.7 acylphosphatase
      K01512 acyP; acylphosphatase [EC:3.6.1.7]
    3.6.1.8 ATP diphosphatase
    3.6.1.9 nucleotide diphosphatase
      K01513 ENPP1_3, CD203; ectonucleotide pyrophosphatase/phosphodiesterase family member 1/3 [EC:3.1.4.1 3.6.1.9]
      K04765 mazG; nucleoside triphosphate diphosphatase [EC:3.6.1.9]
    3.6.1.10 endopolyphosphatase
      K06018 PPN1; endopolyphosphatase [EC:3.6.1.10]
      K28936 PPN2; endopolyphosphatase [EC:3.6.1.10]
    3.6.1.11 exopolyphosphatase
      K01514 PRUNE, PPX1; exopolyphosphatase [EC:3.6.1.11]
      K01524 ppx-gppA; exopolyphosphatase / guanosine-5'-triphosphate,3'-diphosphate pyrophosphatase [EC:3.6.1.11 3.6.1.40]
    3.6.1.12 dCTP diphosphatase
      K16904 DCTPP1; dCTP diphosphatase [EC:3.6.1.12]
      K21503 56; Straboviridae dCTP pyrophosphatase [EC:3.6.1.12]
    3.6.1.13 ADP-ribose diphosphatase
      K01515 nudF; ADP-ribose diphosphatase [EC:3.6.1.13 3.6.1.-]
      K01517 ADPRM; manganese-dependent ADP-ribose/CDP-alcohol diphosphatase [EC:3.6.1.13 3.6.1.16 3.6.1.53]
      K04977 TRPM2; transient receptor potential cation channel subfamily M member 2 [EC:3.6.1.13]
      K13987 NUDT5; ADP-ribose diphosphatase / 8-oxo-dGDP phosphatase / ADP-D-ribose pyrophosphorylase [EC:3.6.1.13 3.6.1.58 2.7.7.96]
      K13988 NUDT9; ADP-ribose diphosphatase [EC:3.6.1.13]
      K18453 NUDT23; ADP-ribose/FAD diphosphatase [EC:3.6.1.13 3.6.1.18]
      K26448 ORF38; Alphabaculovirus/Betabaculovirus ADP-ribose diphosphatase [EC:3.6.1.13]
      K26956 NUDT2_6_7_10; ADP-ribose/NAD+ diphosphatase [EC:3.6.1.13 3.6.1.22]
    3.6.1.14 adenosine-tetraphosphatase
    3.6.1.15 nucleoside-triphosphate phosphatase
      K01516 2C; Enterovirus protein 2C [EC:3.6.1.15]
      K06928 NTPCR; nucleoside-triphosphatase [EC:3.6.1.15]
      K21517 NPH1; Poxviridae nucleoside triphosphatase I [EC:3.6.1.15]
      K22273 NS3; Hepatitis C virus serine protease / helicase NS3 [EC:3.4.21.98 3.6.1.15 5.6.2.6]
      K25324 NS3; Norovirus NTPase [EC:3.6.1.15]
      K25328 NS3; Flavivirus serine protease NS3 catalytic subunit [EC:3.4.21.91 3.6.1.15 5.6.2.6]
      K26798 NS3; Bovine viral diarrhea virus 1 serine protease NS3 [EC:3.4.21.113 3.6.1.15 5.6.2.6]
    3.6.1.16 CDP-glycerol diphosphatase
      K01517 ADPRM; manganese-dependent ADP-ribose/CDP-alcohol diphosphatase [EC:3.6.1.13 3.6.1.16 3.6.1.53]
    3.6.1.17 bis(5'-nucleosyl)-tetraphosphatase (asymmetrical)
      K01518 NUDT2; bis(5'-nucleosidyl)-tetraphosphatase [EC:3.6.1.17]
      K26955 NUDT25, NUDX25; bis(5'-nucleosidyl)-tetraphosphatase [EC:3.6.1.17]
    3.6.1.18 FAD diphosphatase
      K18453 NUDT23; ADP-ribose/FAD diphosphatase [EC:3.6.1.13 3.6.1.18]
    3.6.1.20 5'-acylphosphoadenosine hydrolase
    3.6.1.21 ADP-sugar diphosphatase
      K18447 NUDX14; ADP-sugar diphosphatase [EC:3.6.1.21]
    3.6.1.22 NAD+ diphosphatase
